# cell cycle regulator of non-homologous end joining
KEGG ortholog K26155
Symbol: CYREN, MRI

Genes in model organisms:
- Homo sapiens (human): CYREN
- Rattus norvegicus (rat): Cyren
